# OSBPL10
Organism: Homo sapiens
Identifier: Q9BXB5
Protein name: Oxysterol-binding protein-related protein 10

Regulation collected from pathway and interaction resources:
1. MYC (Myc proto-oncogene protein) inhibits OSBPL10 [SPIKE; PMID 17093053]
2. FOXP3 (Forkhead box protein P3) regulates transcription of OSBPL10 [HTRIdb; PMID 20554955]
3. Binding partners, no direction known: OSBPL9 [HINT, IntAct; PMID 19615732, 22906437]

Intercellular roles and location: intracellular